A compound

Properties:
- Formula: C20H32O5
- Exact mass: 352.2250
- Mol weight: 352.46

Classification:
- Lipids > FA  Fatty acyls > FA03 Eicosanoids > FA0310 Levuglandins

This compound is Levuglandin E2.
KEGG compound C13807
Also called: LGE2; 10,11-Seco-9,11-dioxo-15S-hydroxy-5Z,13E-prostadienoic acid; 10,11-Seco-9,11-dioxo-15S-hydroxy-5Z,13E-prostadienoate

Cross-references:
- PubChem: 854052
- ChEBI: 34821
- LIPIDMAPS: LMFA03100001
- NIKKAJI: J316.465I
